Mechanism of action of sorafenib
Sorafenib for the treatment of unresectable hepatocellular carcinoma. Junji Furuse. Biologics. 2008 Dec;2(4):779-788. PMC2727884, F2

Mechanism of action of sorafenib. Sorafenib exerts a dual anticancer effect on the tumor and tumor vasculature by inhibiting Raf kinases including Raf-1 as well as the receptor tyrosine kinases vascular endothelial growth factor receptor 2 (VEGFR2), VEGFR3, platelet-derived growth factor receptor (PDGFR), etc. Reproduced with permission from . Role of Raf kinase in cancer: therapeutic potential of targeting the Raf/MEK/ERK signal transduction pathway. Semin Oncol, 33:392–406. Copyright © 2006 Elsevier.Abbreviation: Sf, sorafenib.

Possible Homo sapiens genes, matched automatically to the figure's text: PDGFB, TGFA, PDGFRB, EGFR, SF, VHL
